ML-236A carboxylate (cpd38156) in ModelSEED biochemistry

formula C18H27O5, charge -1; SMILES C[C@H]1C=CC2=CCC[C@H](O)[C@@H]2[C@H]1CC[C@@H](O)C[C@@H](O)CC(=O)[O-]; InChIKey CKSMAJWSIYUHLV-DZSDEGEFSA-M

ChEBI 142048

Formed in:
- O2 + ML-236C carboxylate + reduced [NADPH--hemoprotein reductase] <=> H2O + H+ + ML-236A carboxylate + oxidized [NADPH--hemoprotein reductase] (rxn54329)
Consumed in:
- ML-236A carboxylate + (S)-2-methylbutanoyl-[2-methylbutanoate polyketide synthase] <=> mevinic carboxylate + holo-[2-methylbutanoate polyketide synthase] (rxn54330)